Pathway: glyoxylate cycle
Organism: Mesorhizobium japonicum (strain LMG 29417 / CECT 9101 / MAFF 303099) (Mesorhizobium loti (strain MAFF 303099))

Class: Carbohydrate metabolism

Sub-pathway: (S)-malate from isocitrate
Step 2 of 2: Malate synthase G, gene glcB (mlr4664), UniProt Q98DK4, EC 2.3.3.9
  glyoxylate + acetyl-CoA + H2O = (S)-malate + CoA + H(+) [RHEA:18181]
  Cofactors: Mg(2+)
  Location: Cytoplasm
  Function: Involved in the glycolate utilization. Catalyzes the condensation and subsequent hydrolysis of acetyl-coenzyme A (acetyl-CoA) and glyoxylate to form malate and CoA.
  Evidence for the pathway: by sequence model
